Automatic matches of the figure's words to Homo sapiens gene names (unchecked): NOTCH1, BCL2, ANGPT2, BAX, DIABLO, HTRA2, CHRM3, VPS51

Caption: Choline likely attenuates Ang II-induced cardiomyocyte apoptosis by inhibiting mtROS generation and the release of proapoptotic proteins from the mitochondria via the M3AChR and Notch1/HSF1 pathway. Ang II: angiotensin II; M3AChR: type 3 muscarinic acetylcholine receptor; HSF1: heat shock transcription factor 1; Omi/HtrA2: Omi/high-temperature requirement protein A2; Smac/DIABLO: second mitochondrial activator of caspases/direct inhibitor of apoptosis-binding protein with low P; mtROS: mitochondrial reactive oxygen species.
Paper: Activation of the M3AChR and Notch1/HSF1 Signaling Pathway by Choline Alleviates Angiotensin II-Induced Cardiomyocyte Apoptosis. Man Xu, et al. Oxid Med Cell Longev. 2021;2021:9979706. PMC8423579, F9
Pathway figure: Activation of the M3AChR and Notch1/HSF1 Signaling Pathway by Choline Alleviates Angiotensin II-Induced Cardiomyocyte Apoptosis
